Reaction: 2 PMF [side 1] + (S)-malate [side 1] + Na(+) [side 2] + lactate [side 2] = 2 PMF [side 2] + (S)-malate [side 2] + Na(+) [side 1] + lactate [side 1]
Mass and charge balanced. Transport between compartments.

The same reaction in each source database:
- ModelSEED: 2 H+ [outside] + L-Malate [outside] + Na+ [inside] + Lactate [inside] = 2 H+ [inside] + L-Malate [inside] + Na+ [outside] + Lactate [outside]

Names: rbs_443

Source identifiers: ModelSEED rxn11137
MetaNetX MNXR136504
